Organism: Mus musculus
Source: miRTarBase
Content: experimentally tested microRNA to target interactions; genes are those of the organism named

Repressed targets with strong evidence (9):
- Vegfa (vascular endothelial growth factor A): Luciferase reporter assay, Western blotting, Immunofluorescence, qRT-PCR; PMID 33588662
- Tgfbr1 (transforming growth factor, beta receptor I): Luciferase reporter assay, Western blot; PMID 26657345
- Ostm1 (osteopetrosis associated transmembrane protein 1): Luciferase reporter assay, Western blot; PMID 26657345
- Bmp2 (bone morphogenetic protein 2): Immunofluorescence, Luciferase reporter assay, RNA-seq, qRT-PCR, Western blotting; Immunofluorescence, Luciferase reporter assay, RNA-seq, qRT-PCR, Western blotting (site UUUAUUUACUAUUAUAACCACUU); PMID 33425897
- Hdac4 (histone deacetylase 4): Luciferase reporter assay, Western blot (site ACAGTCTCTGTGTAAACCACTC, ACAGTCTCTGTGTAAAGCTTTC); qRT-PCR, Western blot, Luciferase reporter assay, Other (site CCACAGUCUCCGUGUAAACCACU); PMID 16828749, 19734943
- Smad3 (SMAD family member 3): Luciferase reporter assay, Western blot; PMID 20071455
- Wnt11 (WNT family member 11): Luciferase reporter assay, Western blot; PMID 26657345
- Cxcl12 (C-X-C motif chemokine ligand 12): Microarray, Luciferase reporter assay, Northern blot; PMID 18945805
- Asp1 (audiogenic seizure prone 1): Luciferase reporter assay, Microarray, qRT-PCR, Western blot; PMID 21872590

Weak evidence from HITS-CLIP, PMID 21258322 (12):
Xpo7 Pla2r1 Matcap1 Padi2 Chrna2 Ly6g6d Thap1 Tmem69 Armc2 Slc1a7 Mllt11 Vldlr

Weak evidence from HITS-CLIP, PMID 23142080 (1):
Ccsap

Weak evidence from HITS-CLIP, PMID 25083871 (5):
Fam161b, Il18r1, D630023F18Rik, Sorcs1, Plekha2

microRNA: mmu-miR-140-5p
